thymeleatoxin
Rattus norvegicus, Comparative Toxicogenomics Database, MeSH C080287

Thymeleatoxin affects the localization of protein:
- Abcb11, Prkca (PMID 14679204)
